Organism: Homo sapiens
Source: PhosphoSitePlus regulatory sites

Modified sites with a known effect (6):
- S29 phosphorylation: GPRYTNLsYIGEGAY | domain Pkinase | function: molecular association, regulation; enzymatic activity, induced | protein binding: MEK2 (induced); MEK1 (induced) | PMID 19447520
- T185 phosphorylation: HDHTGFLtEYVATRW | domain Pkinase | function: activity, induced; protein degradation; molecular association, regulation; intracellular localization; protein conformation; phosphorylation; enzymatic activity, induced | process: cell cycle regulation; carcinogenesis, induced; apoptosis, altered; carcinogenesis, altered; cell motility, induced; transcription, induced; signaling pathway regulation; cell differentiation, induced; cell growth, induced; apoptosis, inhibited; cell motility, altered; cytoskeletal reorganization; transcription, inhibited; cell growth, altered | protein binding: G-beta 1 (induced); TACE (induced); leupaxin (effect not reported); GSK3B (induced); p90RSK (induced); KSR (induced); NFkB-p100 (disrupted) | PMID 10597231; 10925301; 11352917; 12609989; 12808105; 15004239; 16149052; 16397900; 17562849; 17667937; 17685427; 18042541; 18045996; 18519681; 18658095; 18775330; 19060905; 19088846; 19106095; 19136702; 19144315; 19148492; 19765296; 20122898; 20231899; 20868520; 21478863; 21530327; 21561860; 21685939; 21726627; 21730054; 21842857; 21893193; 21917714; 21980390; 22385658; 23644655; 25538243; 25730857; 26079947; 26686085; 27323830; 28574827; 30987999; 31722981; 31736979; 31964804; 32678845; 32699415; 33262462; 34017102; 34226680; 36289618; 38128397; 38378752; 38383842; 38438882; 38509231
- Y187 phosphorylation: HTGFLTEyVATRWYR | domain Pkinase | function: activity, induced; protein degradation; molecular association, regulation; intracellular localization; protein conformation; phosphorylation; enzymatic activity, induced | process: cell cycle regulation; carcinogenesis, induced; apoptosis, altered; cell motility, induced; signaling pathway regulation; cell growth, induced; cell motility, altered; transcription, inhibited; cell growth, altered; cell differentiation, inhibited; carcinogenesis, altered; transcription, induced; transcription, altered; cell differentiation, induced; apoptosis, inhibited; cytoskeletal reorganization | protein binding: G-beta 1 (induced); leupaxin (effect not reported); GSK3B (induced); p90RSK (induced); KSR (induced); NFkB-p100 (disrupted); ERK2 (induced); TACE (induced) | PMID 10597231; 10925301; 11352917; 12609989; 12808105; 15004239; 15059947; 16149052; 16397900; 17562849; 17667937; 17685427; 18042541; 18045996; 18519681; 18658095; 18775330; 19060905; 19088846; 19106095; 19136702; 19144315; 19148492; 19765296; 20122898; 20231899; 20868520; 21478863; 21530327; 21561860; 21685939; 21726627; 21730054; 21893193; 21917714; 21980390; 22385658; 23644655; 25538243; 25730857; 26079947; 26686085; 27323830; 28574827; 30987999; 31722981; 31736979; 31964804; 32678845; 32699415; 32722178; 33262462; 33667549; 34017102; 34226680; 36289618; 38128397; 38378752; 38383842; 38438882; 38509231; 9124279
- T190 phosphorylation: FLTEYVAtRWYRAPE | domain Pkinase | function: molecular association, regulation; protein conformation; enzymatic activity, induced | protein binding: G-beta 1 (induced) | PMID 19060905
- S246 phosphorylation: HILGILGsPSQEDLN | domain Pkinase | function: molecular association, regulation; intracellular localization | process: cell growth, induced | protein binding: IPO7 (induced); NUP153 (disrupted) | PMID 18760948; 21730285
- S248 phosphorylation: LGILGSPsQEDLNCI | domain Pkinase | function: molecular association, regulation; intracellular localization; phosphorylation | process: cell growth, induced | protein binding: IPO7 (induced); NUP153 (disrupted) | PMID 18760948; 21730285

Protein: MAPK1 (mitogen-activated protein kinase 1)
Protein type: EC 2.7.11.24; KINASE; Kinase, protein; Protein kinase, CMGC; Protein kinase, Ser/Thr (non-receptor)
UniProt: P28482
